Curated chemical-gene interactions, Comparative Toxicogenomics Database (part 37 of 41)
Organism: Mus musculus

- Quercetin inhibits the reaction [the compound results in increased positive regulation of fat cell proliferation], in Muscle, Skeletal (PMID 24586721)
- the compound results in decreased positive regulation of fatty acid beta-oxidation, in Muscle, Skeletal (PMID 24586721)
- [the compound results in decreased positive regulation of fatty acid beta-oxidation] which affects the abundance of acylcarnitine, in Muscle, Skeletal (PMID 24586721)
- Quercetin inhibits the reaction [the compound results in decreased positive regulation of fatty acid beta-oxidation], in Muscle, Skeletal (PMID 24586721)
- Quercetin inhibits the reaction [[the compound results in decreased positive regulation of fatty acid beta-oxidation] which affects the abundance of acylcarnitine], in Muscle, Skeletal (PMID 24586721)
- the compound results in increased positive regulation of feeding behavior (PMID 32759940)
- Dibutyl Phthalate promotes the reaction [[Streptozocin co-treated with the compound] results in decreased positive regulation of glucose import], in Blood (PMID 29526571)
- L 783281 inhibits the reaction [Dibutyl Phthalate promotes the reaction [[Streptozocin co-treated with the compound] results in decreased positive regulation of glucose import]], in Blood (PMID 29526571)
- L 783281 inhibits the reaction [[Streptozocin co-treated with the compound] results in decreased positive regulation of glucose import], in Blood (PMID 29526571)
- [Streptozocin co-treated with the compound] results in decreased positive regulation of glucose import, in Blood (PMID 29526571)
- [butylbenzyl phthalate co-treated with the compound] results in increased positive regulation of glucose metabolic process, in Blood (PMID 32905190)
- [PANX1 gene mutant form affects the susceptibility to [the compound co-treated with Choline deficiency]] which results in increased positive regulation of glutathione peroxidase activity, in Liver (PMID 29246445)
- [Streptozocin co-treated with the compound] results in decreased positive regulation of glutathione peroxidase activity, in Liver (PMID 26522834)
- [Streptozocin co-treated with the compound] results in decreased positive regulation of glutathione peroxidase activity, in Plasma (PMID 26522834)
- the compound results in increased positive regulation of glycolytic process, in Liver, Capillaries, Endothelial Cells, Cells, Cultured (PMID 30809151)
- [the compound co-treated with Dietary Sucrose] results in increased positive regulation of hepatic stellate cell activation, in Liver (PMID 31273855)
- N-(oxo-5,6-dihydrophenanthridin-2-yl)-N,N-dimethylacetamide hydrochloride inhibits the reaction [[the compound co-treated with Dietary Sucrose] results in increased positive regulation of hepatic stellate cell activation], in Liver (PMID 31273855)
- puerarin inhibits the reaction [[the compound co-treated with Dietary Sucrose] results in increased positive regulation of hepatic stellate cell activation], in Liver (PMID 31273855)
- Coptidis rhizoma extract inhibits the reaction [the compound results in increased positive regulation of high-density lipoprotein particle clearance], in Blood, Serum (PMID 38103844)
- the compound results in increased positive regulation of high-density lipoprotein particle clearance, in Blood, Serum (PMID 38006352, 38103844)
- nuciferine inhibits the reaction [the compound results in increased positive regulation of high-density lipoprotein particle clearance], in Blood, Serum (PMID 38006352)
- [Streptozocin co-treated with the compound] results in increased positive regulation of histone H3-K27 trimethylation, in Liver (PMID 29127188)
- the compound results in increased positive regulation of hydrogen peroxide biosynthetic process, in Urine (PMID 25016146)
- the compound results in increased positive regulation of hydrogen peroxide biosynthetic process, in Kidney (PMID 26655953)
- obeticholic acid inhibits the reaction [the compound results in increased positive regulation of hydrogen peroxide biosynthetic process], in Kidney (PMID 26655953)
- Anthocyanins inhibits the reaction [the compound results in increased positive regulation of I-kappaB kinase/NF-kappaB signaling], in Kidney (PMID 24795233)
- the compound results in increased positive regulation of I-kappaB kinase/NF-kappaB signaling, in Kidney (PMID 24795233)
- 4-(4-(3-adamantan-1-ylureido)cyclohexyloxy)benzoic acid inhibits the reaction [the compound results in increased positive regulation of inflammatory response], in Adipose Tissue (PMID 25724490)
- alisol B inhibits the reaction [[the compound co-treated with Carbon Tetrachloride] results in increased positive regulation of inflammatory response], in Liver (PMID 35745142)
- Berberine inhibits the reaction [the compound results in increased positive regulation of inflammatory response], in Blood (PMID 37511356)
- [the compound co-treated with Carbon Tetrachloride] results in increased positive regulation of inflammatory response, in Liver (PMID 35745142)
- [the compound co-treated with Particulate Matter] results in increased positive regulation of inflammatory response, in Intra-Abdominal Fat (PMID 27128347)
- the compound results in increased positive regulation of inflammatory response, in Adipose Tissue (PMID 25724490)
- [1-Deoxynojirimycin co-treated with Polysaccharides] inhibits the reaction [[the compound co-treated with Streptozocin] results in decreased positive regulation of insulin secretion], in Serum (PMID 25446853)
- 5-(3-methoxy-5-(4-methoxystyryl)phenoxy)-2,2-dimethylpentanoic acid analog inhibits the reaction [the compound results in increased positive regulation of insulin secretion], in Serum (PMID 30745416)
- Acetylcysteine inhibits the reaction [[[bisphenol A co-treated with the compound co-treated with Cholesterol co-treated with Cholic Acid] affects positive regulation of insulin secretion] which results in increased abundance of Insulin], in Serum (PMID 35622622)
- bergenin inhibits the reaction [[Streptozocin co-treated with the compound] results in increased positive regulation of insulin secretion], in Blood, Serum (PMID 37482253)
- [[bisphenol A co-treated with the compound co-treated with Cholesterol co-treated with Cholic Acid] affects positive regulation of insulin secretion] which results in increased abundance of Insulin, in Serum (PMID 35622622)
- [the compound co-treated with Streptozocin] results in decreased positive regulation of insulin secretion, in Serum (PMID 25446853)
- [the compound co-treated with Streptozocin] results in increased positive regulation of insulin secretion, in Serum (PMID 33812996)
- the compound promotes the reaction [LAMTOR5 gene mutant form inhibits the reaction [Glucose results in increased positive regulation of insulin secretion]], in Islets of Langerhans (PMID 29259128)
- the compound results in increased positive regulation of insulin secretion, in Serum (PMID 30745416)
- NUS1 protein inhibits the reaction [[the compound co-treated with Streptozocin] results in increased positive regulation of insulin secretion], in Serum (PMID 33812996)
- obeticholic acid inhibits the reaction [the compound results in increased positive regulation of insulin secretion], in Serum (PMID 30745416)
- Resveratrol inhibits the reaction [the compound results in increased positive regulation of insulin secretion], in Serum (PMID 30745416)
- [Streptozocin co-treated with the compound] results in increased positive regulation of insulin secretion, in Blood, Serum (PMID 37482253)
- the compound promotes the reaction [imidacloprid results in increased positive regulation of insulin secretion involved in cellular response to glucose stimulus], in Serum (PMID 27960282)
- the compound results in increased positive regulation of insulin secretion involved in cellular response to glucose stimulus, in Serum (PMID 27960282)
- imidacloprid promotes the reaction [the compound results in increased positive regulation of insulin secretion involved in cellular response to glucose stimulus], in Serum (PMID 27960282)
- [bromodichloromethane co-treated with the compound] affects positive regulation of interleukin-1 beta production, in Liver (PMID 24211274)
- CYP2E1 protein affects the reaction [[bromodichloromethane co-treated with the compound] affects positive regulation of interleukin-1 beta production], in Liver (PMID 24211274)
- [bromodichloromethane co-treated with the compound] affects positive regulation of interleukin-2 production, in Liver (PMID 24211274)
- CYP2E1 protein affects the reaction [[bromodichloromethane co-treated with the compound] affects positive regulation of interleukin-2 production], in Liver (PMID 24211274)
- [PRF1 protein co-treated with RAG2 protein] affects the reaction [[bromodichloromethane co-treated with the compound] affects positive regulation of interleukin-2 production], in Liver (PMID 24211274)
- 7,14-dihydroxydocosa-4,8,10,12,16,19-hexaenoic acid inhibits the reaction [the compound results in increased positive regulation of IRE1-mediated unfolded protein response], in Liver (PMID 29414781)
- the compound results in increased positive regulation of IRE1-mediated unfolded protein response, in Liver (PMID 29414781)
- [the compound co-treated with Fructose] results in increased positive regulation of leukocyte adhesion to vascular endothelial cell, in Femoral Artery (PMID 26824242)
- sarpogrelate inhibits the reaction [[the compound co-treated with Fructose] results in increased positive regulation of leukocyte adhesion to vascular endothelial cell], in Femoral Artery (PMID 26824242)
- [the compound co-treated with Diethylhexyl Phthalate] results in increased positive regulation of lipid biosynthetic process, in Blood, Serum (PMID 38199361)
- [Diethylhexyl Phthalate co-treated with the compound] results in increased positive regulation of lipid biosynthetic process, in Blood (PMID 34303773)
- bergenin inhibits the reaction [[Streptozocin co-treated with the compound] results in increased positive regulation of lipid catabolic process], in Kidney (PMID 37482253)
- the compound results in increased positive regulation of lipid catabolic process, in Kidney (PMID 38006352)
- nuciferine inhibits the reaction [the compound results in increased positive regulation of lipid catabolic process], in Kidney (PMID 38006352)
- [Streptozocin co-treated with the compound] results in increased positive regulation of lipid catabolic process, in Kidney (PMID 37482253)
- 24-diamino-5-phenylthiazole inhibits the reaction [[APOE gene mutant form results in increased susceptibility to the compound] which results in increased positive regulation of lipid localization], in Sinus of Valsalva, Tunica Intima (PMID 32853627)
- [APOE gene mutant form results in increased susceptibility to the compound] which results in increased positive regulation of lipid localization, in Sinus of Valsalva, Tunica Intima (PMID 32853627)
- T0901317 inhibits the reaction [[APOE gene mutant form results in increased susceptibility to the compound] which results in increased positive regulation of lipid localization], in Sinus of Valsalva, Tunica Intima (PMID 32853627)
- T0901317 promotes the reaction [24-diamino-5-phenylthiazole inhibits the reaction [[APOE gene mutant form results in increased susceptibility to the compound] which results in increased positive regulation of lipid localization]], in Sinus of Valsalva, Tunica Intima (PMID 32853627)
- acanthoic acid inhibits the reaction [the compound results in increased positive regulation of lipid storage], in Liver (PMID 31421115)
- [APOE gene mutant form co-treated with the compound] results in increased positive regulation of lipid storage, in Aorta (PMID 33861588)
- Berberine inhibits the reaction [the compound results in increased positive regulation of lipid storage], in Liver, Adipose Tissue (PMID 37511356)
- carnosol inhibits the reaction [the compound results in increased positive regulation of lipid storage], in Liver (PMID 34678374)
- [the compound co-treated with Dietary Sucrose] results in increased positive regulation of lipid storage, in Liver (PMID 31273855)
- the compound results in increased positive regulation of lipid storage, in Intra-Abdominal Fat (PMID 26408789)
- the compound results in increased positive regulation of lipid storage, in Kidney (PMID 26655953)
- the compound results in increased positive regulation of lipid storage, in Liver (PMID 28673684, 31421115, 32979393)
- Diosgenin inhibits the reaction [the compound results in increased positive regulation of lipid storage], in Intra-Abdominal Fat (PMID 26408789)
- N-(oxo-5,6-dihydrophenanthridin-2-yl)-N,N-dimethylacetamide hydrochloride inhibits the reaction [[the compound co-treated with Dietary Sucrose] results in increased positive regulation of lipid storage], in Liver (PMID 31273855)
- obeticholic acid inhibits the reaction [the compound results in increased positive regulation of lipid storage], in Kidney (PMID 26655953)
- perfluorooctane sulfonic acid promotes the reaction [the compound results in increased positive regulation of lipid storage], in Liver (PMID 32979393)
- puerarin inhibits the reaction [[the compound co-treated with Dietary Sucrose] results in increased positive regulation of lipid storage], in Liver (PMID 31273855)
- Dibutyl Phthalate promotes the reaction [[Streptozocin co-treated with the compound] results in increased positive regulation of lymphocyte chemotaxis], in Pancreas (PMID 29526571)
- L 783281 inhibits the reaction [Dibutyl Phthalate promotes the reaction [[Streptozocin co-treated with the compound] results in increased positive regulation of lymphocyte chemotaxis]], in Pancreas (PMID 29526571)
- L 783281 inhibits the reaction [[Streptozocin co-treated with the compound] results in increased positive regulation of lymphocyte chemotaxis], in Pancreas (PMID 29526571)
- [Streptozocin co-treated with the compound] results in increased positive regulation of lymphocyte chemotaxis, in Pancreas (PMID 29526571)
- [the compound co-treated with bisphenol A] results in increased positive regulation of macrophage activation, in Macrophages (PMID 33239236)
- [APOE gene mutant form results in increased susceptibility to the compound] which results in increased positive regulation of macrophage chemotaxis, in Sinus of Valsalva (PMID 29355567, 30996006)
- [APOE gene mutant form results in increased susceptibility to the compound] which results in increased positive regulation of macrophage chemotaxis, in Brachiocephalic Trunk (PMID 30996006)
- caryophyllene inhibits the reaction [[Lipopolysaccharides co-treated with the compound] results in increased positive regulation of macrophage chemotaxis], in Aorta (PMID 28624443)
- the compound results in increased positive regulation of macrophage chemotaxis, in Kidney (PMID 32035863)
- the compound results in increased positive regulation of macrophage chemotaxis, in Muscle, Skeletal (PMID 25614714)
- the compound results in increased positive regulation of macrophage chemotaxis, in Mammary Glands, Animal (PMID 29197120)
- Lignin analog inhibits the reaction [the compound results in increased positive regulation of macrophage chemotaxis], in Kidney (PMID 32035863)
- [Lipopolysaccharides co-treated with the compound] results in increased positive regulation of macrophage chemotaxis, in Aorta (PMID 28624443)
- NR1H4 protein inhibits the reaction [[APOE gene mutant form results in increased susceptibility to the compound] which results in increased positive regulation of macrophage chemotaxis], in Sinus of Valsalva (PMID 30996006)
- NR1H4 protein inhibits the reaction [[APOE gene mutant form results in increased susceptibility to the compound] which results in increased positive regulation of macrophage chemotaxis], in Brachiocephalic Trunk (PMID 30996006)
- Quercetin inhibits the reaction [the compound results in increased positive regulation of macrophage chemotaxis], in Muscle, Skeletal (PMID 25614714)
- Resveratrol inhibits the reaction [the compound results in increased positive regulation of macrophage chemotaxis], in Mammary Glands, Animal (PMID 29197120)
- SRC protein inhibits the reaction [[APOE gene mutant form results in increased susceptibility to the compound] which results in increased positive regulation of macrophage chemotaxis], in Sinus of Valsalva (PMID 30996006)
- SRC protein inhibits the reaction [[APOE gene mutant form results in increased susceptibility to the compound] which results in increased positive regulation of macrophage chemotaxis], in Brachiocephalic Trunk (PMID 30996006)
- [Cetirizine co-treated with the compound co-treated with APOE gene mutant form] results in decreased positive regulation of macrophage differentiation, in Aorta (PMID 25020133)
- [fexofenadine co-treated with the compound co-treated with APOE gene mutant form] results in decreased positive regulation of macrophage differentiation, in Aorta (PMID 25020133)
- the compound results in increased positive regulation of macrophage migration, in Epididymis, Adipose Tissue, White (PMID 24465016)
- Quercetin inhibits the reaction [the compound results in increased positive regulation of macrophage migration], in Epididymis, Adipose Tissue, White (PMID 24465016)
- 2,4-Dichlorophenoxyacetic Acid inhibits the reaction [[Sucrose co-treated with the compound] results in increased positive regulation of mast cell proliferation], in Prostate, Stromal Cells (PMID 37516258)
- [Sucrose co-treated with the compound] results in increased positive regulation of mast cell proliferation, in Prostate, Stromal Cells (PMID 37516258)
- the compound results in increased positive regulation of membrane depolarization, in Colon, Myocytes, Smooth Muscle (PMID 27288421)
- the compound inhibits the reaction [ERCC6 gene mutant form results in increased positive regulation of metabolic process] (PMID 25440059)
- [the compound co-treated with Dietary Sucrose] results in decreased positive regulation of mitochondrial electron transport, NADH to ubiquinone, in Liver (PMID 21462320)
- the compound results in increased positive regulation of monocyte extravasation, in Adipose Tissue, White (PMID 34303773)
- Diethylhexyl Phthalate promotes the reaction [the compound results in increased positive regulation of monocyte extravasation], in Adipose Tissue, White (PMID 34303773)
- 3-(4-(4-(3-methyl-1-phenyl-1H-pyrazol-5-yl)piperazin-1-yl)pyrrolidin-2-ylcarbonyl)thiazolidine inhibits the reaction [the compound results in increased positive regulation of multicellular organism growth], in Body Regions (PMID 32639145)
- the compound promotes the reaction [imidacloprid results in increased positive regulation of multicellular organism growth] (PMID 27960282)
- the compound results in increased positive regulation of multicellular organism growth (PMID 27960282)
- the compound results in increased positive regulation of multicellular organism growth, in Body Regions (PMID 27128347, 32639145, 34619157)
- imidacloprid promotes the reaction [the compound results in increased positive regulation of multicellular organism growth] (PMID 27960282)
- [LEPR gene mutant form results in increased susceptibility to the compound] which results in increased positive regulation of multicellular organism growth, in Body Regions (PMID 35235096)
- tributyltin promotes the reaction [the compound results in increased positive regulation of multicellular organism growth], in Body Regions (PMID 34619157)
- 2-(4-morpholinyl)-8-phenyl-4H-1-benzopyran-4-one inhibits the reaction [puerarin inhibits the reaction [[the compound co-treated with Dietary Sucrose] results in increased positive regulation of NAD metabolic process]], in Liver (PMID 31273855)
- 2-(4-morpholinyl)-8-phenyl-4H-1-benzopyran-4-one inhibits the reaction [puerarin inhibits the reaction [[[the compound co-treated with Dietary Sucrose] results in increased positive regulation of NAD metabolic process] which results in decreased abundance of NAD]], in Liver (PMID 31273855)
- [the compound co-treated with Dietary Sucrose] results in increased positive regulation of NAD metabolic process, in Liver (PMID 31273855)
- [[the compound co-treated with Dietary Sucrose] results in increased positive regulation of NAD metabolic process] which results in decreased abundance of NAD, in Liver (PMID 31273855)
- N-(oxo-5,6-dihydrophenanthridin-2-yl)-N,N-dimethylacetamide hydrochloride inhibits the reaction [[the compound co-treated with Dietary Sucrose] results in increased positive regulation of NAD metabolic process], in Liver (PMID 31273855)
- N-(oxo-5,6-dihydrophenanthridin-2-yl)-N,N-dimethylacetamide hydrochloride inhibits the reaction [[[the compound co-treated with Dietary Sucrose] results in increased positive regulation of NAD metabolic process] which results in decreased abundance of NAD], in Liver (PMID 31273855)
- puerarin inhibits the reaction [[the compound co-treated with Dietary Sucrose] results in increased positive regulation of NAD metabolic process], in Liver (PMID 31273855)
- puerarin inhibits the reaction [[[the compound co-treated with Dietary Sucrose] results in increased positive regulation of NAD metabolic process] which results in decreased abundance of NAD], in Liver (PMID 31273855)
- 24-diamino-5-phenylthiazole inhibits the reaction [[APOE gene mutant form results in increased susceptibility to the compound] which results in increased positive regulation of necrotic cell death], in Sinus of Valsalva, Tunica Intima (PMID 32853627)
- [APOE gene mutant form results in increased susceptibility to the compound] which results in increased positive regulation of necrotic cell death, in Sinus of Valsalva, Tunica Intima (PMID 32853627)
- T0901317 inhibits the reaction [[APOE gene mutant form results in increased susceptibility to the compound] which results in increased positive regulation of necrotic cell death], in Sinus of Valsalva, Tunica Intima (PMID 32853627)
- [the compound co-treated with Dietary Sucrose] results in increased positive regulation of neutrophil chemotaxis, in Liver (PMID 31273855)
- N-(oxo-5,6-dihydrophenanthridin-2-yl)-N,N-dimethylacetamide hydrochloride inhibits the reaction [[the compound co-treated with Dietary Sucrose] results in increased positive regulation of neutrophil chemotaxis], in Liver (PMID 31273855)
- puerarin inhibits the reaction [[the compound co-treated with Dietary Sucrose] results in increased positive regulation of neutrophil chemotaxis], in Liver (PMID 31273855)
- 14-hydroxydocosahexaenoic acid inhibits the reaction [[the compound co-treated with Cholesterol, Dietary] promotes the reaction [Silver Compounds results in increased positive regulation of neutrophil extravasation]], in Lung (PMID 34601004)
- 14-hydroxydocosahexaenoic acid inhibits the reaction [[Silver Compounds results in increased susceptibility to [the compound co-treated with Cholesterol, Dietary]] which results in increased positive regulation of neutrophil extravasation], in Lung (PMID 34601004)
- 17-hydroxy-4,7,10,13,15,19-docosahexaenoic acid inhibits the reaction [[the compound co-treated with Cholesterol, Dietary] promotes the reaction [Silver Compounds results in increased positive regulation of neutrophil extravasation]], in Lung (PMID 34601004)
- 17-hydroxy-4,7,10,13,15,19-docosahexaenoic acid inhibits the reaction [[Silver Compounds results in increased susceptibility to [the compound co-treated with Cholesterol, Dietary]] which results in increased positive regulation of neutrophil extravasation], in Lung (PMID 34601004)
- [the compound co-treated with Cholesterol, Dietary] promotes the reaction [Silver Compounds results in increased positive regulation of neutrophil extravasation], in Lung (PMID 34601004)
- [Silver Compounds results in increased susceptibility to [the compound co-treated with Cholesterol, Dietary]] which results in increased positive regulation of neutrophil extravasation, in Lung (PMID 34601004)
- Anthocyanins inhibits the reaction [the compound results in increased positive regulation of NLRP3 inflammasome complex assembly], in Kidney (PMID 24795233)
- the compound results in increased positive regulation of NLRP3 inflammasome complex assembly, in Kidney (PMID 24795233)
- NLRP3 protein promotes the reaction [[Streptozocin co-treated with the compound] results in increased positive regulation of NLRP3 inflammasome complex assembly], in Coronary Vessels (PMID 27783111)
- [Streptozocin co-treated with the compound] results in increased positive regulation of NLRP3 inflammasome complex assembly, in Coronary Vessels (PMID 27783111)
- 7,14-dihydroxydocosa-4,8,10,12,16,19-hexaenoic acid inhibits the reaction [the compound results in increased positive regulation of organ growth], in Liver (PMID 29414781)
- caryophyllene inhibits the reaction [[Lipopolysaccharides co-treated with the compound] results in increased positive regulation of organ growth], in Liver (PMID 28624443)
- [the compound co-treated with sodium arsenite] results in decreased positive regulation of organ growth, in Liver (PMID 28283972)
- [the compound co-treated with Streptozocin] results in increased positive regulation of organ growth, in Kidney (PMID 29988851)
- the compound inhibits the reaction [imidacloprid results in increased positive regulation of organ growth], in Kidney (PMID 27960282)
- the compound results in decreased positive regulation of organ growth, in Liver (PMID 27960282)
- the compound results in increased positive regulation of organ growth, in Liver (PMID 29414781, 30711707, 32979393)
- the compound results in increased positive regulation of organ growth, in Kidney (PMID 27960282, 29988851)
- the compound results in increased positive regulation of organ growth, in Heart (PMID 27960282)
- the compound results in increased positive regulation of organ growth, in Spleen (PMID 27960282)
- the compound results in increased positive regulation of organ growth, in Intra-Abdominal Fat (PMID 27960282)
- the compound results in increased positive regulation of organ growth, in Subcutaneous Fat (PMID 27960282)
- Glucagon analog inhibits the reaction [[the compound co-treated with Streptozocin] results in increased positive regulation of organ growth], in Kidney (PMID 29988851)
- Glucagon analog inhibits the reaction [the compound results in increased positive regulation of organ growth], in Kidney (PMID 29988851)
- [imidacloprid co-treated with the compound] results in decreased positive regulation of organ growth, in Pancreas (PMID 27960282)
- imidacloprid inhibits the reaction [the compound results in increased positive regulation of organ growth], in Kidney (PMID 27960282)
- imidacloprid promotes the reaction [the compound results in increased positive regulation of organ growth], in Intra-Abdominal Fat (PMID 27960282)
- imidacloprid promotes the reaction [the compound results in increased positive regulation of organ growth], in Subcutaneous Fat (PMID 27960282)
- [Lipopolysaccharides co-treated with the compound] results in increased positive regulation of organ growth, in Liver (PMID 28624443)
- perfluorooctane sulfonic acid promotes the reaction [the compound results in increased positive regulation of organ growth], in Liver (PMID 32979393)
- [perfluorooctanoic acid co-treated with the compound] results in increased positive regulation of organ growth, in Liver (PMID 30711707)
- [Rifampin affects the susceptibility to the compound] which results in increased positive regulation of organ growth, in Liver (PMID 33412187)
- [the compound co-treated with Streptozocin] results in increased positive regulation of p38MAPK cascade, in Heart (PMID 34310909)
- [the compound co-treated with Dietary Sucrose] results in increased positive regulation of phosphatidylinositol 3-kinase activity, in Liver (PMID 31273855)
- N-(oxo-5,6-dihydrophenanthridin-2-yl)-N,N-dimethylacetamide hydrochloride promotes the reaction [[the compound co-treated with Dietary Sucrose] results in increased positive regulation of phosphatidylinositol 3-kinase activity], in Liver (PMID 31273855)
- puerarin promotes the reaction [[the compound co-treated with Dietary Sucrose] results in increased positive regulation of phosphatidylinositol 3-kinase activity], in Liver (PMID 31273855)
- the compound results in decreased positive regulation of protein localization to plasma membrane, in Epididymis, Adipose Tissue, White (PMID 24465016)
- [the compound results in decreased positive regulation of protein localization to plasma membrane] which affects the localization of SLC2A4 protein, in Epididymis, Adipose Tissue, White (PMID 24465016)
- Quercetin inhibits the reaction [the compound results in decreased positive regulation of protein localization to plasma membrane], in Epididymis, Adipose Tissue, White (PMID 24465016)
- Quercetin inhibits the reaction [[the compound results in decreased positive regulation of protein localization to plasma membrane] which affects the localization of SLC2A4 protein], in Epididymis, Adipose Tissue, White (PMID 24465016)
- [Resveratrol co-treated with the compound] results in increased positive regulation of protein serine/threonine kinase activity, in Intestinal Mucosa (PMID 26223300)
- Berberine inhibits the reaction [the compound results in increased positive regulation of reactive oxygen species biosynthetic process], in Blood (PMID 37511356)
- the compound results in increased positive regulation of reactive oxygen species biosynthetic process, in Liver (PMID 26408789)

Compound: Dietary Fats (MeSH D004041)
